Reaction: (9Z,12Z,15Z,18Z,21Z)-tetracosapentaenoate (MNXM12997) [side 1] + H(+) (MNXM1) [side 2] + ADP (MNXM40333) [side 2] + phosphate (MNXM9) [side 2] = (9Z,12Z,15Z,18Z,21Z)-tetracosapentaenoate (MNXM12997) [side 2] + ATP (MNXM3) [side 2] + H2O (WATER) [side 2]
Mass and charge balanced. Transport between compartments.
Compounds:
- (9Z,12Z,15Z,18Z,21Z)-tetracosapentaenoate (MNXM12997; chebi:77201), C24H37O2, charge -1, SMILES CC/C=C\C/C=C\C/C=C\C/C=C\C/C=C\CCCCCCCC(=O)[O-]
- H(+) (MNXM1; mnx:PROTON), H, charge 1, SMILES [H+]
- ADP (MNXM40333; chebi:456216), C10H12N5O10P2, charge -3, SMILES NC1=NC=NC2=C1N=CN2[C@@H]1O[C@H](COP(=O)([O-])OP(=O)([O-])[O-])[C@@H](O)[C@H]1O
- phosphate (MNXM9; chebi:43474), HO4P, charge -2, SMILES [H]OP(=O)([O-])[O-]
- ATP (MNXM3; chebi:30616), C10H12N5O13P3, charge -4, SMILES NC1=NC=NC2=C1N=CN2[C@@H]1O[C@H](COP(=O)([O-])OP(=O)([O-])OP(=O)([O-])[O-])[C@@H](O)[C@H]1O
- H2O (WATER; mnx:WATER), H2O, charge 0, SMILES [H]O[H]

The same reaction in each source database:
- BiGG: ADP C10H12N5O10P2 [cytosol] + H+ [cytosol] + Phosphate [cytosol] + Tetracosapentaenoic acid, n-3 [extracellular] = ATP C10H12N5O13P3 [cytosol] + H2O H2O [cytosol] + Tetracosapentaenoic acid, n-3 [cytosol]

Names: HMR 0371

Source identifiers: BiGG HMR_0371
MetaNetX MNXR158328
